Organism: Homo sapiens
Source: TRRUST v2
Content: regulatory links found by sentence-based text mining and checked by hand

Targets, direction not stated (1):
- MSLN (mesothelin): PMID 23025254

Transcription factor: NAB1 (NGFI-A binding protein 1)
